MNXR135370: S-Adenosyl-L-methionine:thiol S-methyltransferase

Reaction: hydrogen sulfide + Se-methyl-L-selenocysteine = a thiol + L-selenocysteine
Not balanced or not checked.
Compounds:
- hydrogen sulfide (MNXM1366460; chebi:29919), HS, charge -1, SMILES [H][S-]
- Se-methyl-L-selenocysteine (MNXM2429; chebi:58531), C4H9NO2Se, charge 0, SMILES C[Se]C[C@H]([NH3+])C(=O)[O-]
- a thiol (MNXM54; chebi:29256), H4S*, charge 0, SMILES [H]S[*]([H])([H])[H]
- L-selenocysteine (MNXM732923; chebi:57843), C3H7NO2Se, charge 0, SMILES [NH3+][C@@H](C[SeH])C(=O)[O-]
EC numbers: 2.1.1.9 (thiol S-methyltransferase)

The same reaction in each source database:
- ModelSEED rxn06815 (S-Adenosyl-L-methionine:thiol S-methyltransferase): Selenocysteine + Thiol = H2S + Se-Methylselenocysteine
